Diacylglycerol kinase theta (gene DGKQ, UniProt D3ZEY4, HMDBP12133); also called DAG kinase theta, DGKtheta

Organism: Rattus norvegicus
EC: 2.7.1.107, 2.7.1.93
Specific function: Diacylglycerol kinase that converts diacylglycerol/DAG into phosphatidic acid/phosphatidate/PA and regulates the respective levels of these two bioactive lipids (PubMed:15337525). Thereby, acts as a central switch between the signaling pathways activated by these second messengers with different cellular targets and opposite effects in numerous biological processes (PubMed:15337525). Within the adrenocorticotropic hormone signaling pathway, produces phosphatidic acid which in turn activates NR5A1 and subsequent steroidogenic gene transcription (By similarity). Also functions downstream of the nerve growth factor signaling pathway being specifically activated in the nucleus by the growth factor (PubMed:15337525). Through its diacylglycerol activity also regulates synaptic vesicle endocytosis (By similarity).
Domains: C1_1 (PF00130), DAGK_acc (PF00609), DAGK_cat (PF00781), RA (PF00788)

Associated metabolites
Diacylglycerol

Pathways
Choline metabolism in cancer (map05231); Glycerolipid metabolism (map00561); Glycerophospholipid metabolism (map00564); Phosphatidylinositol signaling system (map04070); Phospholipase D signaling pathway (map04072)

Gene Ontology
Biological process: phosphatidic acid biosynthetic process; regulation of cholesterol metabolic process; regulation of gluconeogenesis; intracellular signal transduction; cAMP-mediated signaling; positive regulation of gene expression; response to cAMP; response to ATP; regulation of transcription from RNA polymerase II promoter; diacylglycerol metabolic process; G-protein coupled receptor signaling pathway; negative regulation of peptidyl-threonine phosphorylation; protein kinase C-activating G-protein coupled receptor signaling pathway; positive regulation of peptidyl-tyrosine phosphorylation; negative regulation of gene expression; thrombin receptor signaling pathway; regulation of G-protein coupled receptor protein signaling pathway; peptidyl-serine phosphorylation; glycerolipid metabolic process; lipid phosphorylation; protein kinase C signaling; regulation of cortisol biosynthetic process; regulation of progesterone biosynthetic process; regulation of synaptic vesicle endocytosis; regulation of TORC1 signaling
Cellular component: cytosol; cytoplasm; plasma membrane; nucleus; endosome; cytoskeleton; vesicle membrane; nuclear matrix; nuclear speck; glutamatergic synapse; postsynapse; presynapse
Molecular function: metal ion binding; ATP binding; NAD+ kinase activity; kinase binding; diacylglycerol kinase activity; activating transcription factor binding; phospholipase binding; transmembrane receptor protein tyrosine kinase activator activity

References
PMID 15057822, PMID 22673903, PMID 9099683, PMID 15337525